One subsystem of Sco-GEM, a genome-scale metabolic model of Streptomyces coelicolor A3(2): 8 reactions and 6 genes.
The model file names no subsystems; reactions are grouped by the subsystem or pathway that their identifiers have in BiGG, VMH, KEGG or MetaCyc, so a group may be only a fragment of its pathway.

reaction | equation | compartment | EC | gene rule | PMID
L-arabinolactonase | L-arabinono-1,4-lactone + H2O => L-arabinonate + H+ | cytoplasm | 3.1.1.15 | G_SCO2439 [SCO2439] | -
L-arabinonate dehydratase;L-arabonate dehydratase | L-arabinonate => 2-dehydro-3-deoxy-L-arabinonate + H2O | cytoplasm | 4.2.1.25 | SC4A7.29 [SCO2401] | -
L-galactose dehydrogenase | L-Galactopyranose + NAD+ => L-galactono-1,4-lactone + H+ + NADH | cytoplasm | 1.1.1.316 | G_SCO0349 [SCO0349] | -
L-gulono-gamma-lactone oxidase;gulonolactone (L-) oxidase | L-gulono-1,4-lactone + O2 => Hydrogen peroxide + L-xylo-hex-3-ulono-1,4-lactone | cytoplasm | - | G_SCO5857 [SCO5857] | -
RXN-8784 | L-xylo-hex-3-ulono-1,4-lactone => L-ascorbate + H+ | cytoplasm | - | G_SCO5857 [SCO5857] | -
L-ascorbate oxidase (cytochrome) | L-ascorbate + 2 Ferricytochrome c => L-dehydro-ascorbate + 2 Ferrocytochrome c + H+ | cytoplasm | - | - | -
D-glucarate hydro-lyase | D-Glucarate => 2-Dehydro-3-deoxy-D-glucarate + H2O | cytoplasm | 4.2.1.40 | SCC77.09c [SCO2542] or SCO7570 | -
gluconolactonase | L-gulono-1,4-lactone + H2O => L-gulonate + H+ | cytoplasm | 3.1.1.17 | G_SCO2439 [SCO2439] | -

Genes: SC4A7.29, G_SCO2439, G_SCO5857, G_SCO0349, SCC77.09c, SCO7570

Subsystem: Ascorbate and aldarate metabolism